Ligand: sabcomeline
Type: synthetic organic

Targets:
M1 receptor [CHRM1] (agonist, partial agonist; pKi 6.7; human; PMID 10323594)
M3 receptor [CHRM3] (agonist, partial agonist; pKi 7.0; human; PMID 10323594)
M4 receptor [CHRM4] (agonist, partial agonist; pKi 7.2; human; PMID 10323594)
M5 receptor [CHRM5] (agonist, partial agonist; pKi 7.1; human; PMID 10323594)